# KdgR - Enterobacteriales

Organism: Enterobacteriales
Source: RegPrecise 3
Regulator type: Transcription factor
Regulation mode: repressor (activator)
Genomes: Salmonella typhimurium LT2 (15 genes); Yersinia pestis KIM (19 genes); Erwinia carotovora subsp. atroseptica SCRI1043 (42 genes); Klebsiella pneumoniae subsp. pneumoniae MGH 78578 (22 genes); Citrobacter koseri ATCC BAA-895 (19 genes); Serratia proteamaculans 568 (5 genes); Enterobacter sp. 638 (30 genes); Edwardsiella tarda EIB202 (8 genes); Escherichia coli str. K-12 substr. MG1655 (11 genes)
Most common sites: AAATGAAACGTTGTTTTATTT, TATTGGACCGCCGTTTCAAAA, AATCAAAACAACGTTCCGACT, AAATGAAACATTGTTTCTATA, TAATGAAACAAGATTTCTGTT, TAATGGAACGATGTTTTAATA

Regulated gene orthologs, most conserved first:
- kdgK (2-dehydro-3-deoxygluconate kinase (EC 2.7.1.45)): 9 of 9 genomes (STM3612, y3838, ECA4360, KPN_03876, CKO_04968, Spro_4750, Ent638_3923, ETAE_3377, b3526)
- yeeO (predicted multidrug efflux system, MATE family): 8 of 9 genomes (STM2013, y2593, ECA2762, KPN_02447, CKO_00837, Spro_3106, Ent638_2574, b1985)
- kduD (2-deoxy-D-gluconate 3-dehydrogenase (EC 1.1.1.125)): 8 of 9 genomes (STM3017, y1886, ECA2401, KPN_03265, CKO_04219, Ent638_3295, ETAE_1899, b2842)
- yjgK (cytoplasmic protein involved in polygalacturonate utilization): 8 of 9 genomes (STM4468, y0739, ECA0383, KPN_04658, CKO_03553, Ent638_0453, ETAE_3112, b4252)
- ppsA (Phosphoenolpyruvate synthase (EC 2.7.9.2)): 7 of 9 genomes (STM1349, ECA1853, KPN_02160, CKO_01725, Spro_2174, Ent638_1745, b1702)
- kduI (4-deoxy-L-threo-5-hexosulose-uronate ketol-isomerase (EC 5.3.1.17)): 7 of 9 genomes (STM3018, y1887, ECA2400, CKO_04220, Ent638_3296, ETAE_1898, b2843)
- pykF (Pyruvate kinase (EC 2.7.1.40)): 7 of 9 genomes (STM1378, ECA1867, KPN_02133, CKO_01709, Spro_2187, Ent638_1768, b1676)
- ppsR (PEP synthetase regulatory protein): 7 of 9 genomes (STM1348, ECA1852, KPN_02161, CKO_01727, Spro_2173, Ent638_1744, b1703)
- eda (2-dehydro-3-deoxyphosphogluconate aldolase (EC 4.1.2.14)): 5 of 9 genomes (STM1884, KPN_02365, CKO_01116, Ent638_2419, b1850)
- kdgF (Pectin degradation protein KdgF): 5 of 9 genomes (y1888, ECA2399, KPN_03255, CKO_04218, Ent638_3287)
- kdgX (predicted 2-keto-3-deoxygluconate permease): 4 of 9 genomes (STM4395, y1734, CKO_03627, Ent638_0375)
- tpfX (ThiJ/PfpI-family hypothetical protein): 4 of 9 genomes (STM1931, ECA0102, CKO_01049, Ent638_2477)
- rhiA (predicted rhamnogalacturonide TRAP transporter, substrate-binding subunit): 4 of 9 genomes (STM4054, ECA0357, CKO_04899, Ent638_3876)
- kdgM (Oligogalacturonate-specific porin protein KdgM): 4 of 9 genomes (y1880, ECA2407, KPN_03267, Ent638_3298)
- togM (oligogalacturonide ABC transporter, inner membrane permease): 4 of 9 genomes (y1884, ECA2403, KPN_03256, Ent638_3289)
- togN (oligogalacturonide ABC transporter, inner membrane permease): 4 of 9 genomes (y1883, ECA2404, KPN_03257, Ent638_3290)
- togA (oligogalacturonide ABC transporter, ATP-binding component): 4 of 9 genomes (y1882, ECA2405, KPN_03258, Ent638_3291)
- togB (oligogalacturonide ABC transporter, solute-binding periplasmic protein): 4 of 9 genomes (y1881, ECA2406, KPN_03259, Ent638_3292)
- ogl (Oligogalacturonate lyase (EC 4.2.2.6)): 4 of 9 genomes (y1875, ECA2426, KPN_03266, Ent638_3297)
- rhiT (Rhamnogalacturonide transporter): 4 of 9 genomes (ECA3560, KPN_02390, CKO_01081, Ent638_2444)
- rhiN (Rhamnogalacturonyl hydrolase (EC 3.2.1.172)): 4 of 9 genomes (ECA3559, KPN_02389, CKO_01082, Ent638_2443)
- yjcB (putative inner membrane protein): 3 of 9 genomes (STM4263, KPN_04460, CKO_03830)
- togT (Oligogalacturonide transporter): 3 of 9 genomes (y2961, ECA0817, KPN_02398)
- ygjV (putative transport protein): 3 of 9 genomes (y3597, ECA0648, b3090)
- kdgR (2-keto-3-deoxy-D-gluconate repressor, IclR family): 3 of 9 genomes (y1876, KPN_02343, ETAE_1567)
- setC (lactose/glucose efflux system): 3 of 9 genomes (ECA2730, KPN_02601, Ent638_2764)
- kduD2 (2-deoxy-D-gluconate 3-dehydrogenase (EC 1.1.1.125)): 3 of 9 genomes (KPN_01240, CKO_01753, Ent638_1716)
- kdgT (2-keto-3-deoxygluconate permease): 3 of 9 genomes (CKO_03757, Ent638_0314, b3909)
- rhiB (predicted rhamnogalacturonide TRAP transporter, small transmembrane subunit): 2 of 9 genomes (STM4053, Ent638_3875)
- rhiC (predicted rhamnogalacturonide TRAP transporter, large transmembrane subunit): 2 of 9 genomes (STM4052, Ent638_3874)
- pelW (Exopolygalacturonate lyase (EC 4.2.2.9)): 2 of 9 genomes (y1885, ECA2402)
- pemA (Putative pectinesterase (EC 3.1.1.11)): 2 of 9 genomes (y3757, ECA3253)
- pelX (Pectate disaccharide-lyase): 2 of 9 genomes (ECA4510, Ent638_4134)
- pelP (Exopolygalacturonate lyase (EC 4.2.2.9)): 2 of 9 genomes (ECA2135, Ent638_0482)
- paeY (pectin acetylesterase): 1 of 9 genomes (ECA3252)
- pehN (putative polygalacturonase): 1 of 9 genomes (ECA1190)
- pelF (Pectate lyase precursor (EC 4.2.2.2)): 1 of 9 genomes (ECA3112)
- pehX (Exo-poly-alpha-D-galacturonosidase precursor (EC 3.2.1.82)): 1 of 9 genomes (ECA3111)
- sotA (sugar efflux transporter): 1 of 9 genomes (ECA2730)
- spiX (predicted 5-keto-4-deoxyuronate isomerase): 1 of 9 genomes (ECA1742)
- sghX (putative exported protein): 1 of 9 genomes (ECA0732)
- pehA (Polygalacturonase (EC 3.2.1.15)): 1 of 9 genomes (ECA1095)
- rexZ (transcriptional regulator of exoenzymes): 1 of 9 genomes (ECA4123)
- pelC (Pectate lyase B precursor (EC 4.2.2.2)): 1 of 9 genomes (ECA4069)
- pelZ (pectate lyase): 1 of 9 genomes (ECA4070)
- ECA2137 (putative exported protein): 1 of 9 genomes (ECA2137)
- dhfX (putative exported protein): 1 of 9 genomes (ECA3785)
- aslB (chondro-6-sulfatase): 1 of 9 genomes (ETAE_2529)

Biological process: Pectin and polygalacturonate utlization
Effector: 2-keto-3-deoxygluconate
Regulator family: IclR
